MNXR176218: RXN-11942.c

Reaction: DsrC-sulfur-carrier-proteins + DsrEFH-Persulfides = DsrEFH-Complexes + DsrC-persulfides
Not balanced or not checked.
Compounds:
- DsrC-sulfur-carrier-proteins (MNXM511632; seedM:cpd26986)
- DsrEFH-Persulfides (MNXM511634; seedM:cpd26988)
- DsrEFH-Complexes (MNXM511633; seedM:cpd26987)
- DsrC-persulfides (MNXM739904; seedM:cpd26985), C6H11N2O2S3*3, charge 1, SMILES [*][NH2+][C@@H](CS)C(=O)[*][NH2+][C@@H](CS[S-])C([*])=O

The same reaction in each source database:
- ModelSEED rxn22253 (RXN-11942.c): DsrC-sulfur-carrier-proteins + DsrEFH-Persulfides = DsrC-persulfides + DsrEFH-Complexes
